Kif13a-AP1 complex
Mus musculus, CORUM

KIF13A transports the mannose-6-phosphate receptor to the plasma membrane through direct interaction with AP-1 complex.

Functions: protein transport; protein transporter activity; vesicle-mediated transport
Cell line: brain
Purification: coimmunoprecipitation; pull down; two hybrid; cosedimentation
Reference: PMID 11106728

Subunits (4):
- Ap1b1 (adaptor protein complex AP-1, beta 1 subunit): AP-1 complex subunit beta-1
- Ap1g1 (adaptor protein complex AP-1, gamma 1 subunit): AP-1 complex subunit gamma-1
- Ap1m1 (adaptor-related protein complex AP-1, mu subunit 1): AP-1 complex subunit mu-1
- Kif13a (kinesin family member 13A): Putative uncharacterized protein
